Microcystilide A (cpd11389) in ModelSEED biochemistry

formula C54H72N8O15, charge 0, mass 1072.0; SMILES CC[C@H](C)[C@@H]1NC(=O)[C@H](Cc2ccc(O)cc2)N(C)C(=O)[C@H](CC(C)C)N2C(=O)[C@H](CC[C@H]2O)NC(=O)[C@H](Cc2ccc(O)cc2)NC(=O)[C@@H](NC(=O)[C@H](CCC(N)=O)NC(=O)[C@H](O)Cc2ccc(O)cc2)[C@@H](C)OC1=O; InChIKey GZJSMNOPCVUYFU-VWEGKJGISA-N

Synonyms: Aeruginopeptin 917S-A; aeruginopeptin 917S-A

KEGG C15748; MetaCyc CPD-10387

Formed in:
- H2O [inside] + ATP [inside] + Microcystilide A [outside] => ADP [inside] + Phosphate [inside] + H+ [inside] + Microcystilide A [inside] (rxn18610, EC 3.6.3.23)